MNXR191582: verruculogen synthase

Reaction: 2-oxoglutarate + a reduced two electron carrier + 2 O2 + fumitremorgin B = CO2 + succinate + verruculogen + Acceptor + H2O
Not balanced or not checked.
EC numbers: 1.14.11.38 (verruculogen synthase)

The same reaction in each source database:
- ModelSEED rxn48119: 2 O2 + 2-Oxoglutarate + Donor-H2 + Fumitremorgin B = H2O + CO2 + Succinate + Verruculogen + Acceptor
